Candidate Homo sapiens genes, from OCR of the figure and alias matching: KDSR, AHR, UGCG, B4GALT5, A4GALT, LAPTM4A, SLC35A2, TMEM165, TM9SF2

Caption: CRISPR (clustered regularly interspaced short palindromic repeats)/Cas9 screens identified genes involved in Gb3 biosynthesis, with a schematic diagram of the Gb3 biosynthesis pathway and a summary of the top genes identified in CRISPR/Cas9 screens. Cer: ceramide. ACACA: acetyl-CoA carboxylase alpha. Acyl-CoA: acetyl-CoA. Mal-CoA: malonyl-CoA. Pal-CoA: palmitoyl-CoA. SPT: serine palmitoyl transferase complex. 3-KDS: 3-dihydrosphingosine. DHS: dihydrosphingosine. KDSR: 3-ketodihydrosphingominol reductase. DHC: dihydroceramide. CERS: ceramide synthase family enzymes. DEGS: dihydroceramide Δ4-desaturases. GlcCer: glucosylceramide. UGCG: ceramide glucosyltransferase. LacCer: lactosylceramide. B4GALT5: β-1,4-galactosyltransferase 5. A4GALT: α-1,4-galactosyltransferase. UGP2: UDP-glucose pyrophosphorylase 2. GALE: UDP-galactose 4-epimerase. SLC35A2 transports UDP-galactose from the cytosol into Golgi. Four new host factors are shown: LAPTM4A (lysosomal-associated protein transmembrane 4 alpha) may be involved in the synthesis of Gb3 from LacCer; TM9SF2 (transmembrane 9 superfamily member 2) and TMEM165 (transmembrane protein 165) may play a role in maintaining a suitable environment in the Golgi for optimal glycosyltransferase activity; AHR (aryl hydrocarbon receptor) can directly bind and activate the promoter of the gene encoding serine palmityl transferase subunit A (SPTSSA), which regulates the first step in the biosynthesis of new sphingolipids.
Paper: Shiga Toxins: An Update on Host Factors and Biomedical Applications. Yang Liu, et al. Toxins (Basel). 2021 Mar;13(3):222. PMC8003205, F2
Pathway figure: CRISPR (clustered regularly interspaced short palindromic repeats)/Cas9 screens identified genes involved in Gb3 biosynthesis, with a schematic diagram of the Gb3 biosynthesis pathway and a summary of the top genes identified in CRISPR/Cas9 screens
